Reactions and enzymes of one metabolic pathway
1. putrescine + dioxygen + NADPH = N-hydroxyputrescine + H2O + NADP+
   enzyme:  (EC 1.14.13.M63)
   note: natural substrates
   ids: MetaCyc RXN-11006
2. N-hydroxyputrescine + succinyl-CoA = N-hydroxy-N-succinyl-putrescine + coenzyme A
   enzyme:  (EC 2.3.1)
   note: natural substrates
   ids: MetaCyc RXN-11007
3. N-hydroxy-N-succinyl-putrescine + ATP = H+ + pre-putrebactin + AMP + diphosphate
   enzyme:  (EC 6.3.2)
   note: natural substrates
   ids: MetaCyc RXN-11008
4. pre-putrebactin + ATP = H+ + putrebactin + AMP + diphosphate
   enzyme:  (EC 6.3.2)
   note: natural substrates
   ids: MetaCyc RXN-11009
Gene names in square brackets are Swiss-Prot proteins with that EC number.

Pathway: putrebactin biosynthesis (MetaCyc pathway; reactions matched in BKMS-react)